Relations of Homo sapiens LINC00606 in Comparative Toxicogenomics Database, through Pathway Commons

LINC00606 is affected by benzo[a]pyrene [PMID 27901495]; butanal [PMID 26079696]; pentanal [PMID 26079696]; valproic acid [PMID 29154799].